Reaction: H+ + NADPH + O2 + 4-Hydroxybenzoate <-> H2O + NADP+ + 3,4-Dihydroxybenzoate (SABIO-RK)